# COL22A1
Organism: Homo sapiens

Complexes listed under this subunit:
1. Collagen type XXII trimer: COL22A1 [ComplexPortal; PMID 17876790, 14755292, 1916105]